Source: MetaCyc pathway diagram

Processes:
1. GTP + IMP + asp => GDP + phosphate + adenylo-succinate + 2 H+
   catalysed by: AT3G57610; Ade12 (needs or is activated by Mg2+) (inhibited by GMP, chloride, GDP, hydroxylamine, ATP, ADP, AMP, Zn2+, Mn2+); PurA (needs or is activated by Mg2+) (inhibited by ppGpp, ppGp, Zn2+)
2. adenylo-succinate <=> AMP + fumarate
   catalysed by: adenylosuccinate lyase; PurB; Ade13
3. ATP + AMP <=> 2 ADP
   catalysed by: Adk (needs or is activated by Mg2+) (inhibited by Bz2ATP, Ap5A); AT5G60340; AK 5; YDR226W

Pathway name: adenosine ribonucleotides de novo biosynthesis

Identifier: PWY-7219
